Type: synthetic organic

Targets:
- fms related receptor tyrosine kinase 3 [FLT3] (inhibitor, inhibition; pIC50 6.9; human; PMID 31859507)
- inhibitor of nuclear factor kappa B kinase subunit epsilon [IKBKE] (inhibitor, inhibition; pIC50 8.7; human; PMID 31859507)
- ribosomal protein S6 kinase A6 [RPS6KA6] (inhibitor, inhibition; pIC50 6.6; human; PMID 31859507)
- serine/threonine kinase 17a [STK17A] (inhibitor, inhibition; pIC50 6.5; human; PMID 31859507)
- TANK binding kinase 1 [TBK1] (inhibitor, inhibition; pIC50 8.7; human; PMID 31859507)

Ligand: BAY-985